Organism: Escherichia coli K-12
EC: 1.1.1.57

Reactions catalysed:
D-fructuronate + NADH + Hydrogen Ion => NAD + D-mannonate

Function:
Involved in oxidation-reduction process. D-mannonate + NAD(+) = D-fructuronate + NADH.

Enzyme or complex: D-mannonate oxidoreductase (uxuB, UniProt P39160)